Traf3ip3: innate immunity interactions
Curated in InnateDB. Organism: Mus musculus.

Traf3 physically interacts with Traf3ip3 (physical interaction). coimmunoprecipitation, kidney cell line, PMID 14572659